ZNF223: pathway-derived functional interactions
Reactome functional interaction network. Organism: Homo sapiens.

ZNF223 is acted on by [expression control] SIX5, STAT1.